Olfr53 (MGI:MGI:1333749)
Organism: Mus musculus
Type: Gene Ontology causal activity model

Annotated activities:
- Or13a20 acts causally upstream of or within G protein-coupled receptor signaling pathway [PMID 14611657]
- Or13a20 acts causally upstream of or within sensory perception of smell [PMID 14611657]
- Or13a20 has olfactory receptor activity [PMID 14611657]
Other statements:
- Or13a20 (located in membrane) [PMID 14611657]